MNXR195903: reaction in the MetaNetX namespace

Reaction: 19-Hydroxytabersonine = (-)-tabersonine
Not balanced or not checked.
Compounds:
- 19-Hydroxytabersonine (MNXM1370726; chebi:797), C21H24N2O3, charge 0, SMILES COC(=O)C1=C2NC3=C(C=CC=C3)[C@@]23CCN2CC=C[C@@](C(C)O)(C1)[C@H]23
- (-)-tabersonine (MNXM728250; chebi:57893), C21H25N2O2, charge 1, SMILES CC[C@]12C=CC[NH+]3CC[C@@]4(C5=CC=CC=C5NC4=C(C(=O)OC)C1)[C@@H]32

The same reaction in each source database:
- KEGG R05872: Tabersonine <=> 19-Hydroxytabersonine
